T-cell intrinsic Toll-like receptor signaling: implications for cancer immunotherapy and CAR T-cells
T-cell intrinsic Toll-like receptor signaling: implications for cancer immunotherapy and CAR T-cells. Yasmin Nouri, et al. J Immunother Cancer. 2021;9(11):e003065. PMC8606765, F3

Depiction of CAR and coreceptor constructs utilizing the TLR signaling pathway. (A) Third-generation, CD19-targeting, 1928T2z CAR construct incorporating the intracellular TIR signaling domain derived from TLR2, alongside the intracellular signaling domain of CD28 and CD3ζ. (B) Third-generation, CD19-targeting, CAR.MC.ζ construct incorporating a truncated version of MyD88 lacking its TIR domain and the intracellular signaling portion of CD40 alongside CD3ζ. (C) CD8α:MyD88, a synthetic coreceptor that fuses together the extracellular and transmembrane domains of CD8α and the intermediate and death domains of MyD88. CAR, chimeric antigen receptor; MyD88, myeloid differentiation primary response 88; TIR, toll/interleukin-1 receptor; TLR, Toll-like receptor.

Automatic matches of the figure's words to Homo sapiens gene names (unchecked): CD28, TLR2, SCFV, CD19, CD37, MYD88, CD40, CD8A
